Pathway: UDP-N-acetyl-alpha-D-glucosamine biosynthesis
Organism: Clostridium botulinum (strain Alaska E43 / Type E3)

Class: Nucleotide-sugar biosynthesis

Sub-pathway: N-acetyl-alpha-D-glucosamine 1-phosphate from alpha-D-glucosamine 6-phosphate (route II)
Step 2 of 2: Bifunctional protein GlmU, gene glmU (CLH_0140), UniProt B2UXS6, EC 2.7.7.23, 2.3.1.157
  alpha-D-glucosamine 1-phosphate + acetyl-CoA = N-acetyl-alpha-D-glucosamine 1-phosphate + CoA + H(+) [RHEA:13725]
  N-acetyl-alpha-D-glucosamine 1-phosphate + UTP + H(+) = UDP-N-acetyl-alpha-D-glucosamine + diphosphate [RHEA:13509]
  Cofactors: Mg(2+)
  Location: Cytoplasm
  Evidence for the pathway: by sequence model

Sub-pathway: UDP-N-acetyl-alpha-D-glucosamine from N-acetyl-alpha-D-glucosamine 1-phosphate
Step 1 of 1: Bifunctional protein GlmU, gene glmU (CLH_0140), UniProt B2UXS6, EC 2.7.7.23, 2.3.1.157
  alpha-D-glucosamine 1-phosphate + acetyl-CoA = N-acetyl-alpha-D-glucosamine 1-phosphate + CoA + H(+) [RHEA:13725]
  N-acetyl-alpha-D-glucosamine 1-phosphate + UTP + H(+) = UDP-N-acetyl-alpha-D-glucosamine + diphosphate [RHEA:13509]
  Cofactors: Mg(2+)
  Location: Cytoplasm
  Function: Catalyzes the last two sequential reactions in the de novo biosynthetic pathway for UDP-N-acetylglucosamine (UDP-GlcNAc). The C-terminal domain catalyzes the transfer of acetyl group from acetyl coenzyme A to glucosamine-1-phosphate (GlcN-1-P) to produce N-acetylglucosamine-1-phosphate (GlcNAc-1-P), which is converted into UDP-GlcNAc by the transfer of uridine 5-monophosphate (from uridine 5-triphosphate), a reaction catalyzed by the N-terminal domain.
  Evidence for the pathway: by sequence model
